AT5G03080, lipid phosphate phosphatase gamma (Arabidopsis thaliana)
============================================================

Lipid-related gene in the LIPID MAPS Proteome Database (LMP010547). Gene ID 831801. UniProt Q6NLA5.

Synonyms: F15A17.110; F15A17_110
Alternate names: lipid phosphate phosphatase gamma
EC Number: 3.1.3.-
Biophysicochemical Properties: pH dependence: Optimum pH is 6.0-8.0. {ECO:0000269 PubMed:17652095};
Disruption Phenotype: Lethal effect when homozygous, due to defect in pollen germination and pollen tube growth. {ECO:0000269 PubMed:17652095}.
Enzyme Regulation: Inhibited by Mg(2+). {ECO:0000269 PubMed:17652095}.
Function: Exhibits phosphatidate phosphatase (PAP) activity in vitro. May play a primary role as PAP in plastids. {ECO:0000269 PubMed:17652095}.
Similarity: Belongs to the PA-phosphatase related phosphoesterase family. {ECO:0000305}.
Subcellular Location: Plastid, chloroplast inner membrane {ECO:0000305 PubMed:17652095}; Multi-pass membrane protein {ECO:0000305 PubMed:17652095}.
Tissue Specificity: Expressed in root tips, root branch points, vascular tissue of cotyledons and leaves, pistil, anthers and filaments. {ECO:0000269 PubMed:17652095}.
KEGG pathways: N-Glycan biosynthesis
Reactome pathways: Synthesis of Dolichyl-phosphate; Synthesis of substrates in N-glycan biosythesis
GO function: phosphatidate phosphatase activity (IDA)
GO process: dephosphorylation (IDA); diacylglycerol biosynthetic process (IDA); pollen tube development (IMP)
GO component: chloroplast (IDA); integral component of membrane (IEA); plastid inner membrane (IEA)
Domains: Phosphatidic acid phosphatase type 2/haloperoxidase